N/A, Ataxia, paralysis, or hyperactivity leads to Increased Mortality
Key event relationship 757, AOP-Wiki
Upstream event: N/A, Ataxia, paralysis, or hyperactivity
Downstream event: Increased Mortality

Part of:
- Glutamate-gated chloride channel activation leading to acute mortality (AOP 113)